ZNF548: pathway-derived functional interactions
Reactome functional interaction network. Organism: Homo sapiens.

- ZNF548 is acted on by [expression control] SRF.